# FLI1
Type: protein
Organism: Homo sapiens
Identifier: Q01543
Protein name: Friend leukemia integration 1 transcription factor

Curated causal relations that act on it:
- EP300 (Histone acetyltransferase p300) up-regulates FLI1 by binding.
  Evidence (PMID 24058639; Homo sapiens): P300 promotes the interaction of fli1 with hdac1 and increases the dna binding ability of fli1 through deacetylation of lysine 380
- HDAC1 (Histone deacetylase 1) up-regulates FLI1 by deacetylation at Lys380 (PTESSMYkYPSDISY).
  Evidence (PMID 24058639; Homo sapiens): Hdac1 interacts with fli1 and mediates its deacetylation / our previous studies have shown that pcaf-dependent acetylation of fli1 at lysine 380 decreases its protein stability / p300 promotes the interaction of fli1 with hdac1 and increases the dna binding ability of fli1 through deacetylation of lysine 380
- ETV2 (ETS translocation variant 2) increases the expression of FLI1 by transcriptional regulation (indirect).
  Evidence (PMID 24727028; Homo sapiens): We have identified a novel positive feed-forward regulatory loop in which etv2 activates expression of genes involved in vasculogenesis, including fli1.
- GATA1 (Erythroid transcription factor) increases the expression of FLI1 by transcriptional regulation (indirect).
  Evidence (PMID 10523830; Homo sapiens): Our results suggest that Spi-1 and GATA-1 might play a key role in the regulation of Fli-1. Most notably, we observed that the GATA/EBS dual element near the Fli-1 CAP sites had an enhancer activity in HEL cells. Spi-1 and GATA-1 were both found to bind to this sequence and hence both factors could represent potential regulators of Fli-1 expression.
- SPI1 (Transcription factor PU.1) increases the expression of FLI1 by transcriptional regulation (indirect).
  Evidence (PMID 10523830; Homo sapiens): Our results suggest that Spi-1 and GATA-1 might play a key role in the regulation of Fli-1. Most notably, we observed that the GATA/EBS dual element near the Fli-1 CAP sites had an enhancer activity in HEL cells. Spi-1 and GATA-1 were both found to bind to this sequence and hence both factors could represent potential regulators of Fli-1 expression.
- CBP/p300 (complex: EP300, CREBBP) down-regulates FLI1 by acetylation.
  Evidence (PMID 21321929; Homo sapiens): We have previously demonstrated that in response to transforming growth factor _ (tgf_), fli-1 activity is repressed through a series of sequential posttranslational modifications, consisting of protein kinase c_ (pkc_)-induced thr312 phosphorylation, acetylation by p300/creb binding protein-associated factor, and detachment from the collagen promoter.
- KLF1 (Krueppel-like factor 1) down-regulates the activity of FLI1 by binding.
  Evidence (PMID 12556498; Mus musculus, MEL cell): The present study also shows that EKLF itself inhibits FLI-1 activity. As suggested above for the inhibition of EKLF activity, the inhibition of FLI-1 activity most probably involves the indirect recruitment of EKLF to FLI-1 target promoters by protein-protein interaction.
- PRKCD (Protein kinase C delta type) down-regulates FLI1 by phosphorylation at Thr312 (TNGEFKMtDPDEVAR).
  Evidence (PMID 24058639; Homo sapiens): After tgf-_ stimulation, fli1 phosphorylation by protein kinase c-_ induces disassembly of this transcription repressor complex and the acetylation of fli1 by pcaf, leading to the loss of fli1 dna binding. / phosphorylation of fli1 at threonine 312 decreases its interactions with p300 and hdac1
  Evidence (PMID 21321929; Homo sapiens): We have previously demonstrated that in response to transforming growth factor _ (tgf_), fli-1 activity is repressed through a series of sequential posttranslational modifications, consisting of protein kinase c_ (pkc_)-induced thr312 phosphorylation, acetylation by p300/creb binding protein-associated factor, and detachment from the collagen promoter.
- KDM6A (Lysine-specific demethylase 6A) represses the expression of FLI1 by transcriptional regulation.
  Evidence (PMID 29736013; Homo sapiens): Our findings reveal a dual role for UTX in suppressing acute myeloid leukaemia via repression of oncogenic ETS and upregulation of tumor suppressive GATA programs. several ETS transcription factors, including Elf4, Etv6, Erg, Fli1, Ets2, Spi1 and Elk3 were upregulated immediately after Utx loss in the preleukaemic phase